Various types of N-glycan biosynthesis (KEGG pathway; reactions matched in BKMS-react)

1. GDP-alpha-D-mannose + N-acetyl-beta-D-glucosaminyl-(1->4)-N-acetyl-alpha-D-glucosaminyl-diphosphodolichol = GDP + beta-D-mannosyl-(1->4)-N-acetyl-beta-D-glucosaminyl-(1->4)-N-acetyl-alpha-D-glucosaminyl-diphosphodolichol
   enzyme:  (EC 2.4.1); chitobiosyldiphosphodolichol beta-mannosyltransferase (EC 2.4.1.142) [Homo sapiens ALG1; Mus musculus Alg1; Saccharomyces cerevisiae S288C ALG1]
   note: natural substrates, polymer
   ids: KEGG R04331,R04502,R05972; MetaCyc 2.4.1.142-RXN; BRENDA BR47411
2. UDP-N-acetyl-alpha-D-glucosamine + N-acetyl-alpha-D-glucosaminyl-diphosphodolichol = UDP + N-acetyl-beta-D-glucosaminyl-(1->4)-N-acetyl-alpha-D-glucosaminyl-diphosphodolichol
   enzyme: N-acetylglucosaminyldiphosphodolichol N-acetylglucosaminyltransferase (EC 2.4.1.141) [Homo sapiens ALG13; Mus musculus Alg13; Saccharomyces cerevisiae S288C ALG13]
   note: natural substrates, polymer
   ids: KEGG R04494,R05970; MetaCyc 2.4.1.141-RXN; BRENDA BR47648
3. GDP-D-mannose + beta-D-Man-(1->4)-beta-D-GlcNAc-(1->4)-alpha-D-GlcNAc-1-PP-Dol <=> GDP + alpha-D-Man-(1->3)-beta-D-Man-(1->4)-beta-D-GlcNAc-(1->4)-alpha-D-GlcNAc-1-PP-Dol
   enzyme: GDP-Man:Man1GlcNAc2-PP-dolichol alpha-1,3-mannosyltransferase (EC 2.4.1.132) [Homo sapiens ALG2; Mus musculus Alg2; Saccharomyces cerevisiae S288C ALG2]
   note: natural substrates, polymer
   ids: KEGG R05973
4. alpha-D-Man-(1->6)-[alpha-D-Man-(1->3)]-beta-D-Man-(1->4)-beta-D-GlcNAc-(1->4)-alpha-D-GlcNAc-1-PP-Dol + GDP-D-mannose <=> alpha-D-Man-(1->2)-alpha-D-Man-(1->3)-[alpha-D-Man-(1->6)]-beta-D-Man-(1->4)-beta-D-GlcNAc-(1->4)-alpha-D-GlcNAc-1-PP-Dol + GDP
   enzyme: GDP-Man:Man3GlcNAc2-PP-dolichol alpha-1,2-mannosyltransferase (EC 2.4.1.131) [Homo sapiens ALG11; Mus musculus Alg11; Saccharomyces cerevisiae S288C ALG11; Arabidopsis thaliana ALG11]
   note: natural substrates
   ids: KEGG R06127
5. alpha-D-Man-(1->2)-alpha-D-Man-(1->3)-[alpha-D-Man-(1->6)]-beta-D-Man-(1->4)-beta-D-GlcNAc-(1->4)-alpha-D-GlcNAc-1-PP-Dol + GDP-D-mannose <=> alpha-D-Man-(1->2)-alpha-D-Man-(1->2)-alpha-D-Man-(1->3)-[alpha-D-Man-(1->6)]-beta-D-Man-(1->4)-beta-D-GlcNAc-(1->4)-alpha-D-GlcNAc-1-PP-Dol + GDP
   enzyme: GDP-Man:Man3GlcNAc2-PP-dolichol alpha-1,2-mannosyltransferase (EC 2.4.1.131) [Homo sapiens ALG11; Mus musculus Alg11; Saccharomyces cerevisiae S288C ALG11; Arabidopsis thaliana ALG11]
   note: natural substrates, polymer
   ids: KEGG R06128
6. GDP-D-mannose + alpha-D-Man-(1->3)-beta-D-Man-(1->4)-beta-D-GlcNAc-(1->4)-alpha-D-GlcNAc-1-PP-Dol <=> GDP + alpha-D-Man-(1->6)-[alpha-D-Man-(1->3)]-beta-D-Man-(1->4)-beta-D-GlcNAc-(1->4)-alpha-D-GlcNAc-1-PP-Dol
   enzyme: GDP-Man:Man2GlcNAc2-PP-dolichol alpha-1,6-mannosyltransferase (EC 2.4.1.257) [Homo sapiens ALG2; Mus musculus Alg2; Saccharomyces cerevisiae S288C ALG2]
   note: natural substrates, polymer
   ids: KEGG R06238
7. GDP-D-mannose + alpha-D-Man-(1->2)-alpha-D-Man-(1->6)-[alpha-D-Man-(1->3)]-alpha-D-Man-(1->6)-[alpha-D-Man-(1->2)-alpha-D-Man-(1->2)-alpha-D-Man-(1->3)]-beta-D-Man-(1->4)-beta-D-GlcNAc-(1->4)-beta-D-GlcNAc-1-Asn <=> GDP + alpha-D-Man-(1->2)-alpha-D-Man-(1->6)-[alpha-D-Man-(1->3)]-alpha-D-Man-(1->6)-[alpha-D-Man-(1->2)-alpha-D-Man-(1->2)-[alpha-D-Man-(1->6)]-alpha-D-Man-(1->3)]-beta-D-Man-(1->4)-beta-D-GlcNAc-(1->4)-beta-D-GlcNAc-1-Asn
   enzyme: initiation-specific alpha-1,6-mannosyltransferase (EC 2.4.1.232) [Saccharomyces cerevisiae S288C OCH1]
   note: natural substrates
   ids: KEGG R08599
8. Protein asparagine + alpha-D-Glc-(1->2)-alpha-D-Glc-(1->3)-alpha-D-Glc-(1->3)-alpha-D-Man-(1->2)-alpha-D-Man-(1->2)-alpha-D-Man-(1->3)-[alpha-D-Man-(1->2)-alpha-D-Man-(1->6)-[alpha-D-Man-(1->2)-alpha-D-Man-(1->3)]-alpha-D-Man-(1->6)]-beta-D-Man-(1->4)-beta-D-GlcNAc-(1->4)-alpha-D-GlcNAc-1-PP-Dol <=> Dolichyl diphosphate + alpha-D-Glc-(1->2)-alpha-D-Glc-(1->3)-alpha-D-Glc-(1->3)-alpha-D-Man-(1->2)-alpha-D-Man-(1->2)-alpha-D-Man-(1->3)-[alpha-D-Man-(1->2)-alpha-D-Man-(1->6)-[alpha-D-Man-(1->2)-alpha-D-Man-(1->3)]-alpha-D-Man-(1->6)]-beta-D-Man-(1->4)-beta-D-GlcNAc-(1->4)-beta-D-GlcNAc-1-Asn
   enzyme: dolichyl-diphosphooligosaccharide-protein glycotransferase (EC 2.4.99.18) [Homo sapiens STT3A, STT3B; Mus musculus Stt3a, Stt3b; Saccharomyces cerevisiae S288C STT3; Arabidopsis thaliana STT3A, STT3B]
   note: natural substrates
   ids: KEGG R05976
9. UDP-N-acetyl-D-glucosamine + alpha-D-Man-(1->6)-[alpha-D-Man-(1->3)]-alpha-D-Man-(1->6)-[alpha-D-Man-(1->3)]-beta-D-Man-(1->4)-beta-D-GlcNAc-(1->4)-beta-D-GlcNAc-1-Asn <=> UDP + beta-D-GlcNAc-(1->2)-alpha-D-Man-(1->3)-[alpha-D-Man-(1->6)-[alpha-D-Man-(1->3)]-alpha-D-Man-(1->6)]-beta-D-Man-(1->4)-beta-D-GlcNAc-(1->4)-beta-D-GlcNAc-1-Asn
   enzyme: alpha-1,3-mannosyl-glycoprotein 2-beta-N-acetylglucosaminyltransferase (EC 2.4.1.101) [Homo sapiens MGAT1; Mus musculus Mgat1; Arabidopsis thaliana GNTI]
   note: natural substrates
   ids: KEGG R05983
10. UDP-N-acetyl-D-glucosamine + beta-D-GlcNAc-(1->2)-alpha-D-Man-(1->3)-[alpha-D-Man-(1->6)]-beta-D-Man-(1->4)-beta-D-GlcNAc-(1->4)-beta-D-GlcNAc-1-Asn <=> UDP + beta-D-GlcNAc-(1->2)-alpha-D-Man-(1->6)-[beta-D-GlcNAc-(1->2)-alpha-D-Man-(1->3)]-beta-D-Man-(1->4)-beta-D-GlcNAc-(1->4)-beta-D-GlcNAc-1-Asn
   enzyme: alpha-1,6-mannosyl-glycoprotein 2-beta-N-acetylglucosaminyltransferase (EC 2.4.1.143) [Homo sapiens MGAT2; Mus musculus Mgat2; Arabidopsis thaliana GNT2]
   note: natural substrates
   ids: KEGG R05985
11. UDP-N-acetyl-D-glucosamine + beta-D-GlcNAc-(1->2)-alpha-D-Man-(1->6)-[beta-D-GlcNAc-(1->2)-alpha-D-Man-(1->3)]-beta-D-Man-(1->4)-beta-D-GlcNAc-(1->4)-beta-D-GlcNAc-1-Asn <=> UDP + beta-D-GlcNAc-(1->2)-alpha-D-Man-(1->6)-[beta-D-GlcNAc-(1->4)-[beta-D-GlcNAc-(1->2)]-alpha-D-Man-(1->3)]-beta-D-Man-(1->4)-beta-D-GlcNAc-(1->4)-beta-D-GlcNAc-1-Asn
   enzyme: alpha-1,3-mannosyl-glycoprotein 4-beta-N-acetylglucosaminyltransferase (EC 2.4.1.145) [Homo sapiens MGAT4A, MGAT4B, MGAT4C; Mus musculus Mgat4a, Mgat4b, Mgat4c]
   note: natural substrates
   ids: KEGG R05987
12. GDP-L-fucose + beta-D-GlcNAc-(1->2)-alpha-D-Man-(1->6)-[beta-D-GlcNAc-(1->2)-alpha-D-Man-(1->3)]-beta-D-Man-(1->4)-beta-D-GlcNAc-(1->4)-beta-D-GlcNAc-1-Asn <=> GDP + beta-D-GlcNAc-(1->2)-alpha-D-Man-(1->6)-[beta-D-GlcNAc-(1->2)-alpha-D-Man-(1->3)]-beta-D-Man-(1->4)-beta-D-GlcNAc-(1->4)-[alpha-L-Fuc-(1->6)]-beta-D-GlcNAc-1-Asn
   enzyme: glycoprotein 6-alpha-L-fucosyltransferase (EC 2.4.1.68) [Homo sapiens FUT8; Mus musculus Fut8]
   note: natural substrates
   ids: KEGG R05988
13. GDP-L-fucose + beta-D-GlcNAc-(1->2)-alpha-D-Man-(1->6)-[beta-D-GlcNAc-(1->2)-alpha-D-Man-(1->3)]-[beta-D-Xyl-(1->2)]-beta-D-Man-(1->4)-beta-D-GlcNAc-(1->4)-beta-D-GlcNAc-1-Asn <=> GDP + beta-D-GlcNAc-(1->2)-alpha-D-Man-(1->6)-[beta-D-GlcNAc-(1->2)-alpha-D-Man-(1->3)]-[beta-D-Xyl-(1->2)]-beta-D-Man-(1->4)-beta-D-GlcNAc-(1->4)-[alpha-L-Fuc-(1->3)]-beta-D-GlcNAc-1-Asn
   enzyme: glycoprotein 3-alpha-L-fucosyltransferase (EC 2.4.1.214) [Arabidopsis thaliana FUT11]
   note: natural substrates
   ids: KEGG R09318
14. GDP-L-fucose + beta-D-GlcNAc-(1->2)-alpha-D-Man-(1->3)-[alpha-D-Man-(1->6)]-beta-D-Man-(1->4)-beta-D-GlcNAc-(1->4)-beta-D-GlcNAc-1-Asn <=> GDP + beta-D-GlcNAc-(1->2)-alpha-D-Man-(1->3)-[alpha-D-Man-(1->6)]-beta-D-Man-(1->4)-beta-D-GlcNAc-(1->4)-[alpha-L-Fuc-(1->6)]-beta-D-GlcNAc-1-Asn
   enzyme: glycoprotein 6-alpha-L-fucosyltransferase (EC 2.4.1.68) [Homo sapiens FUT8; Mus musculus Fut8]
   note: natural substrates
   ids: KEGG R09319
15. GDP-L-fucose + alpha-D-Man-(1->6)-[alpha-D-Man-(1->3)]-beta-D-Man-(1->4)-beta-D-GlcNAc-(1->4)-[beta-D-Gal-(1->4)-alpha-L-Fuc-(1->6)]-beta-D-GlcNAc-1-Asn <=> GDP + alpha-D-Man-(1->6)-[alpha-D-Man-(1->3)]-beta-D-Man-(1->4)-beta-D-GlcNAc-(1->4)-[beta-D-Gal-(1->4)-alpha-L-Fuc-(1->6)]-[alpha-L-Fuc-(1->3)]-beta-D-GlcNAc-1-Asn
   enzyme:  (EC 2.4.1)
   note: natural substrates
   ids: KEGG R09324
16. 2 UDP-D-galactose + beta-D-GlcNAc-(1->2)-alpha-D-Man-(1->6)-[beta-D-GlcNAc-(1->2)-alpha-D-Man-(1->3)]-beta-D-Man-(1->4)-beta-D-GlcNAc-(1->4)-[alpha-L-Fuc-(1->6)]-beta-D-GlcNAc-1-Asn <=> 2 UDP + beta-D-Gal-(1->4)-beta-D-GlcNAc-(1->2)-alpha-D-Man-(1->6)-[beta-D-Gal-(1->4)-beta-D-GlcNAc-(1->2)-alpha-D-Man-(1->3)]-beta-D-Man-(1->4)-beta-D-GlcNAc-(1->4)-[alpha-L-Fuc-(1->6)]-beta-D-GlcNAc-1-Asn
   enzyme: beta-N-acetylglucosaminylglycopeptide beta-1,4-galactosyltransferase (EC 2.4.1.38) [Homo sapiens B4GALT1, B4GALT2, B4GALT3; Mus musculus B4galt1, B4galt2, B4galt3]
   note: natural substrates
   ids: KEGG R05989
17. UDP-D-galactose + beta-D-GlcNAc-(1->2)-alpha-D-Man-(1->3)-[alpha-D-Man-(1->6)]-beta-D-Man-(1->4)-beta-D-GlcNAc-(1->4)-[alpha-L-Fuc-(1->6)]-beta-D-GlcNAc-1-Asn <=> UDP + beta-D-GlcNAc-(1->2)-alpha-D-Man-(1->3)-[alpha-D-Man-(1->6)]-beta-D-Man-(1->4)-beta-D-GlcNAc-(1->4)-[beta-D-Gal-(1->4)-alpha-L-Fuc-(1->6)]-beta-D-GlcNAc-1-Asn
   enzyme:  (EC 2.4.1)
   note: natural substrates
   ids: KEGG R09320
18. UDP-D-xylose + beta-D-GlcNAc-(1->2)-alpha-D-Man-(1->6)-[beta-D-GlcNAc-(1->2)-alpha-D-Man-(1->3)]-beta-D-Man-(1->4)-beta-D-GlcNAc-(1->4)-beta-D-GlcNAc-1-Asn <=> UDP + beta-D-GlcNAc-(1->2)-alpha-D-Man-(1->6)-[beta-D-GlcNAc-(1->2)-alpha-D-Man-(1->3)]-[beta-D-Xyl-(1->2)]-beta-D-Man-(1->4)-beta-D-GlcNAc-(1->4)-beta-D-GlcNAc-1-Asn
   enzyme: glycoprotein 2-beta-D-xylosyltransferase (EC 2.4.2.38) [Arabidopsis thaliana XYLT]
   note: natural substrates
   ids: KEGG R06016
19. Dolichyl phosphate D-mannose + alpha-D-Man-(1->2)-alpha-D-Man-(1->2)-alpha-D-Man-(1->3)-[alpha-D-Man-(1->6)]-beta-D-Man-(1->4)-beta-D-GlcNAc-(1->4)-alpha-D-GlcNAc-1-PP-Dol <=> Dolichyl phosphate + alpha-D-Man-(1->2)-alpha-D-Man-(1->2)-alpha-D-Man-(1->3)-[alpha-D-Man-(1->3)-alpha-D-Man-(1->6)]-beta-D-Man-(1->4)-beta-D-GlcNAc-(1->4)-alpha-D-GlcNAc-1-PP-Dol
   enzyme: dolichyl-P-Man:Man5GlcNAc2-PP-dolichol alpha-1,3-mannosyltransferase (EC 2.4.1.258) [Homo sapiens ALG3; Mus musculus Alg3; Saccharomyces cerevisiae S288C ALG3; Arabidopsis thaliana ALG3]
   note: ALG3; natural substrates, polymer
   ids: KEGG R06258
20. Dolichyl phosphate D-mannose + alpha-D-Man-(1->2)-alpha-D-Man-(1->3)-alpha-D-Man-(1->6)-[alpha-D-Man-(1->2)-alpha-D-Man-(1->2)-alpha-D-Man-(1->3)]-beta-D-Man-(1->4)-beta-D-GlcNAc-(1->4)-alpha-D-GlcNAc-1-PP-Dol <=> Dolichyl phosphate + alpha-D-Man-(1->2)-alpha-D-Man-(1->3)-[alpha-D-Man-(1->6)]-alpha-D-Man-(1->6)-[alpha-D-Man-(1->2)-alpha-D-Man-(1->2)-alpha-D-Man-(1->3)]-beta-D-Man-(1->4)-beta-D-GlcNAc-(1->4)-alpha-D-GlcNAc-1-PP-Dol
   enzyme: dolichyl-P-Man:Man7GlcNAc2-PP-dolichol alpha-1,6-mannosyltransferase (EC 2.4.1.260) [Homo sapiens ALG12; Mus musculus Alg12; Saccharomyces cerevisiae S288C ALG12; Arabidopsis thaliana ALG12]
   note: ALG12; natural substrates
   ids: KEGG R06260
21. Dolichyl phosphate D-mannose + alpha-D-Man-(1->2)-alpha-D-Man-(1->3)-[alpha-D-Man-(1->6)]-alpha-D-Man-(1->6)-[alpha-D-Man-(1->2)-alpha-D-Man-(1->2)-alpha-D-Man-(1->3)]-beta-D-Man-(1->4)-beta-D-GlcNAc-(1->4)-alpha-D-GlcNAc-1-PP-Dol <=> Dolichyl phosphate + alpha-D-Man-(1->2)-alpha-D-Man-(1->6)-[alpha-D-Man-(1->2)-alpha-D-Man-(1->3)]-alpha-D-Man-(1->6)-[alpha-D-Man-(1->2)-alpha-D-Man-(1->2)-alpha-D-Man-(1->3)]-beta-D-Man-(1->4)-beta-D-GlcNAc-(1->4)-alpha-D-GlcNAc-1-PP-Dol
   enzyme: dolichyl-P-Man:Man8GlcNAc2-PP-dolichol alpha-1,2-mannosyltransferase (EC 2.4.1.261) [Homo sapiens ALG9; Mus musculus Alg9; Saccharomyces cerevisiae S288C ALG9; Arabidopsis thaliana ALG9]
   note: natural substrates, polymer
   ids: KEGG R06261
22. H2O + alpha-D-Man-(1->2)-alpha-D-Man-(1->6)-[alpha-D-Man-(1->2)-alpha-D-Man-(1->3)]-alpha-D-Man-(1->6)-[alpha-D-Man-(1->2)-alpha-D-Man-(1->2)-alpha-D-Man-(1->3)]-beta-D-Man-(1->4)-beta-D-GlcNAc-(1->4)-beta-D-GlcNAc-1-Asn <=> D-Mannose + alpha-D-Man-(1->2)-alpha-D-Man-(1->6)-[alpha-D-Man-(1->3)]-alpha-D-Man-(1->6)-[alpha-D-Man-(1->2)-alpha-D-Man-(1->2)-alpha-D-Man-(1->3)]-beta-D-Man-(1->4)-beta-D-GlcNAc-(1->4)-beta-D-GlcNAc-1-Asn
   enzyme: endoplasmic reticulum Man9GlcNAc2 1,2-alpha-mannosidase (EC 3.2.1.209) [Saccharomyces cerevisiae S288C MNS1; Arabidopsis thaliana MNS1, MNS3]
   note: natural substrates
   ids: KEGG R06722
23. beta-D-GlcNAc-(1->2)-alpha-D-Man-(1->3)-[alpha-D-Man-(1->6)-[alpha-D-Man-(1->3)]-alpha-D-Man-(1->6)]-beta-D-Man-(1->4)-beta-D-GlcNAc-(1->4)-beta-D-GlcNAc-1-Asn + 2 H2O <=> beta-D-GlcNAc-(1->2)-alpha-D-Man-(1->3)-[alpha-D-Man-(1->6)]-beta-D-Man-(1->4)-beta-D-GlcNAc-(1->4)-beta-D-GlcNAc-1-Asn + 2 alpha-D-Mannose
   enzyme: mannosyl-oligosaccharide 1,3-1,6-alpha-mannosidase (EC 3.2.1.114) [Homo sapiens MAN2A1, MAN2A2; Mus musculus Man2a1, Man2a2; Arabidopsis thaliana GMII]
   note: natural substrates
   ids: KEGG R05984
24. beta-D-GlcNAc-(1->2)-alpha-D-Man-(1->3)-[alpha-D-Man-(1->6)]-beta-D-Man-(1->4)-beta-D-GlcNAc-(1->4)-[beta-D-Gal-(1->4)-alpha-L-Fuc-(1->6)]-beta-D-GlcNAc-1-Asn + H2O <=> N-Acetyl-D-glucosamine + alpha-D-Man-(1->6)-[alpha-D-Man-(1->3)]-beta-D-Man-(1->4)-beta-D-GlcNAc-(1->4)-[beta-D-Gal-(1->4)-alpha-L-Fuc-(1->6)]-beta-D-GlcNAc-1-Asn
   enzyme: beta-N-acetylhexosaminidase (EC 3.2.1.52) [Homo sapiens HEXA, HEXB, HEXD; Mus musculus Chil3, Hexa, Hexb, Hexd; Escherichia coli K-12 nagZ; Arabidopsis thaliana HEXO1, HEXO2, HEXO3; Bacillus subtilis subsp. subtilis str. 168 nagZ]
   note: HEX-2; natural substrates
   ids: KEGG R09323
Gene names in square brackets are Swiss-Prot proteins with that EC number.